# AzrR regulon

Organism: Shewanella sp MR-7
Source: RegPrecise 3
Regulator type: Transcription factor
Regulation mode: repressor
Size: 3 genes in 2 operons
Method: comparative genomics reconstruction; positions are relative to the first gene's start codon

Regulated operons:
- azrR. Site: CTTTATTTAATCTTGTAAAG at -104 (score 6.5). Genes: azrR (Shewmr7_3079): putative transcriptional regulator of azoreductase, AsnC family.
- azr-SO3586. Site: CTTTACAAGATTAAATAAAG at -62 (score 6.5). Genes: azr (Shewmr7_3080): NADPH-dependent FMN reductase; SO3586 (Shewmr7_3081): Glyoxalase family protein.

Biological process: Superoxide stress response
Effector: Paraquat
Regulator family: [Other]
Regulator locus tag: Shewmr7_3079
Regulog: AzrR - Shewanellaceae
